Variant: NLRP3 mutation
KEGG variant 114548v1, Homo sapiens
Type: Gain of function
Gene: NLRP3  NLR family pyrin domain containing 3

Variations
- mutations; OmimVar: 606416

Networks
- NLR signaling (nt06521)

Diseases
- Deafness, autosomal dominant (H00604)
- Familial cold autoinflammatory syndrome (H02159)
- Muckle-Wells syndrome (H02555)
- CINCA syndrome (H02556)

References
- Manthiram K et al. The monogenic autoinflammatory diseases define new pathways in human innate immunity and inflammation. Nat Immunol 18:832-842 (2017) doi:10.1038/ni.3777
- Nakanishi H et al. NLRP3 mutation and cochlear autoinflammation cause syndromic and nonsyndromic hearing loss DFNA34 responsive to anakinra therapy. Proc Natl Acad Sci U S A 114:E7766-E7775 (2017) doi:10.1073/pnas.1702946114
